D-4-Hydroxy-2-oxoglutarate (cpd19041) in ModelSEED biochemistry

formula C5H4O6, charge -2, mass 162.0; SMILES O=C([O-])C(=O)C[C@@H](O)C(=O)[O-]; InChIKey WXSKVKPSMAHCSG-UWTATZPHSA-L

Synonyms: (2R)-2-hydroxy-4-oxopentanedioate; (4R)-4-Hydroxy-2-oxoglutarate; (R)-2-Hydroxy-4-oxopentanedioate; D-4-hydroxy-2-oxoglutarate dianion

KEGG C05946; ChEBI 62213

Formed in:
- 2-Oxoglutarate + L-erythro-4-Hydroxyglutamate <=> L-Glutamate + D-4-Hydroxy-2-oxoglutarate (rxn15507, EC 2.6.1.1, 2.6.1.23)
Consumed in:
- D-4-Hydroxy-2-oxoglutarate <=> Pyruvate + Glyoxalate (rxn15044, EC 4.1.1.3, 4.1.2.14)
- D-Aspartate + D-4-Hydroxy-2-oxoglutarate <=> Oxaloacetate + L-erythro-4-Hydroxyglutamate (rxn39478)